Starch and sucrose metabolism in Saccharomyces cerevisiae S288C
Subsystem of Dikicioglu2018 - Genome-scale metabolic model of Saccharomyces cerevisiae including comprehensive iron metabolism network (BioModels MODEL1709260000), a genome-scale metabolic model of Saccharomyces cerevisiae S288C. It holds 5 reactions and 18 genes.
The model assigns no subsystems; reactions are grouped by the KEGG pathway of their KEGG reaction, so a group may be only a fragment of its pathway.

reaction | equation | compartment | EC | gene rule | PMID
r_0198: alpha-glucosidase | H2O + maltose → 2 D-glucose | cytoplasm | - | MAL32 [YBR299W] or IMA1 [YGR287C] or MAL12 [YGR292W] or IMA3 [YIL172C] or IMA5 [YJL216C] or IMA4 [YJL221C] | -
r_0370: exo-1,3-beta-glucan glucohydrase | (1->3)-beta-D-glucan + H2O → D-glucose | extracellular | - | EXG2 [YDR261C] or BGL2 [YGR282C] or EXG1 [YLR300W] or DSE4 [YNR067C] or SPR1 [YOR190W] | 8458852
r_1051: trehalose-phosphatase | alpha,alpha-trehalose 6-phosphate + H2O → phosphate + trehalose | cytoplasm | - | (TPS1 [YBR126C] and TPS2 [YDR074W] and TSL1 [YML100W]) or (TPS1 [YBR126C] and TPS2 [YDR074W] and TPS3 [YMR261C]) | 21623372
r_1084: UTP-glucose-1-phosphate uridylyltransferase | D-glucose 1-phosphate + H+ + UTP ⇌ diphosphate + UDP-D-glucose | cytoplasm | - | UGP1 [YKL035W] | 7588797
r_0005: 1,3-beta-glucan synthase | UDP-D-glucose [cytoplasm] → (1->3)-beta-D-glucan [cell envelope] + H+ [cytoplasm] + UDP [cytoplasm] | several | - | GSC2 [YGR032W] or FKS1 [YLR342W] | 7649185

Genes: GSC2, FKS1, MAL32, IMA1, MAL12, IMA3, IMA5, IMA4, EXG2, BGL2, EXG1, DSE4, SPR1, TPS1, TPS2, TSL1, TPS3, UGP1